MIR99A (microRNA 99a)
Signalling relations curated in SPIKE. Organism: Homo sapiens.

- Downstream: MIR99A inhibits (-) RPTOR. Luciferase activity assay [Doghman 2010, PMID 20484036]
- Downstream: MIR99A inhibits (-) MTOR. Luciferase activity assay [Doghman 2010, PMID 20484036]
- Downstream: MIR99A inhibits (-) IGF1R. Luciferase activity assay [Doghman 2010, PMID 20484036]
- Downstream: MIR99A inhibits (-) FGFR3. Luciferase activity assay [Catto 2009, PMID 19843843]